Organism: Burkholderia cenocepacia (strain HI2424)

Sub-pathway: phosphatidylethanolamine from CDP-diacylglycerol
Step 2 of 2: Phosphatidylserine decarboxylase proenzyme, gene psd (Bcen2424_2262), UniProt A0K936, EC 4.1.1.65
  a 1,2-diacyl-sn-glycero-3-phospho-L-serine + H(+) = a 1,2-diacyl-sn-glycero-3-phosphoethanolamine + CO2 [RHEA:20828]
  Cofactors: pyruvate
  Location: Cell membrane; Peripheral membrane protein
  Function: Catalyzes the formation of phosphatidylethanolamine (PtdEtn) from phosphatidylserine (PtdSer).
  Evidence for the pathway: by sequence model

Pathway: phosphatidylethanolamine biosynthesis (phospholipid metabolism) in Burkholderia cenocepacia (strain HI2424).
